GMP biosynthesis in Brucella abortus biovar 1 (strain 9-941)

Class: Purine metabolism

Sub-pathway: GMP from XMP (L-Gln route)
Step 1 of 1: GMP synthase [glutamine-hydrolyzing], gene guaA (BruAb2_0821), UniProt Q577H0, EC 6.3.5.2
  XMP + L-glutamine + ATP + H2O = GMP + L-glutamate + AMP + diphosphate + 2 H(+) [RHEA:11680]
  Evidence for the pathway: by sequence model
